Text mining of the figure suggests these Homo sapiens genes: ALG2, RFT1, ALG12, ALG1, ALG13, DPAGT1, ALG3, ALG6, ALG10, MGAT2, MGAT3

Caption: Simplified scheme of the N-glycosylation pathway. N-Glycosylation is initiated in the endoplasmic reticulum (ER) by the GPT, encoded by the DPAGT1 gene. GPT catalyzes the transfer of GlcNAc from UDP-GlcNAc to dolichol-phosphate to produce dolichol-PP-GlcNAc, which is the first step in the synthesis of LLO precursor. Subsequently, LLO is transferred co-translationally to newly synthesized polypeptides. After initial processing steps in the ER, glycoproteins transit to the Golgi, where N-glycans are further modified, giving rise to mature N-glycoproteins modified with oligosaccharides ranging from high mannose/hybrid to complex.
Paper: Protein N-glycosylation in oral cancer: Dysregulated cellular networks among DPAGT1, E-cadherin adhesion and canonical Wnt signaling. Xaralabos Varelas, et al. Glycobiology. 2014 Jul;24(7):579-591. PMC4038253, Fig. 1
Pathway figure: Simplified scheme of the N-glycosylation pathway
